Visinets: A Web-Based Pathway Modeling and Dynamic Visualization Tool
Visinets: A Web-Based Pathway Modeling and Dynamic Visualization Tool. Jozef Spychala, et al. PLoS One. 2015;10(5):e0123773. PMC4447416, F7

This executable model is available with embedded parameter datasets at http://www.visinets.com/pathway/list in Featured Pathways (Supporting Information: Visinets Pathway: “Insulin signaling in Diabetes”).
